NEK5 (Homo sapiens): relations recorded in PhosphoSitePlus

NEK5 controls phosphorylation of TTLL4 [PMID 34084286].